# ETS domain-containing protein Elk-1
KEGG ortholog K04375
Symbol: ELK1

[Pathways]
  MAPK signaling pathway (map04010)
  ErbB signaling pathway (map04012)
  Ras signaling pathway (map04014)
  Focal adhesion (map04510)
  Insulin signaling pathway (map04910)
  GnRH signaling pathway (map04912)
  Oxytocin signaling pathway (map04921)
  Leishmaniasis (map05140)
  Hepatitis B (map05161)
  Human cytomegalovirus infection (map05163)
  Human T-cell leukemia virus 1 infection (map05166)
  Pathways in cancer (map05200)
  Proteoglycans in cancer (map05205)
  Endometrial cancer (map05213)
  Hepatocellular carcinoma (map05225)

[Functional classification]
  KEGG Orthology (KO) > Brite Hierarchies > Protein families: genetic information processing > Transcription factors
  Transcription factors > Eukaryotic type > Helix-turn-helix > Tryptophan clusters Ets-type

[Genes in model organisms]
  Homo sapiens (human): ELK1
  Mus musculus (house mouse): Elk1
  Caenorhabditis elegans (nematode): lin-1
  Rattus norvegicus (rat): Elk1
  Danio rerio (zebrafish): elk1

[References]
  Yordy JS and Muise-Helmericks RC. Signal transduction and the Ets family of transcription factors. Oncogene 19:6503-13 (2000) doi:10.1038/sj.onc.1204036
  Rao VN et al. elk, tissue-specific ets-related genes on chromosomes X and 14 near translocation breakpoints. Science 244:66-70 (1989) PMID:2539641
